CYRIB (Homo sapiens): relations recorded in Comparative Toxicogenomics Database
Gene-to-gene relations here were derived automatically, often by joining two papers through a shared chemical. They need not mean that one gene acts on the other.

CYRIB has its expression controlled by INS [PMID 28628672].
CYRIB has its state changed by OGA.
CYRIB is affected by (-)-epigallocatechin 3-gallate [PMID 22079256]; 17beta-estradiol [PMID 19167446]; 3-isobutyl-1-methyl-7H-xanthine [PMID 28628672]; 4,4'-sulfonyldiphenol [PMID 34186270]; Aflatoxin B2 alpha [PMID 30157460]; Arsenic [PMID 25304211]; Bisphenol B [PMID 34186270]; CGP 52608 [PMID 28238834]; Enterolactone [PMID 19167446]; all-trans-retinoic acid [PMID 23724009, 33167477]; aristolochic acid A [PMID 33212167]; benzo[a]pyrene diol epoxide I [PMID 19150397]; benzo[e]pyrene [PMID 30157460]; bisphenol A [PMID 29275510, 33670352, 34186270]; bisphenol F [PMID 28628672]; cannabidiol [PMID 34122009]; coumestrol [PMID 19167446]; dexamethasone [PMID 28628672]; dicrotophos [PMID 28302478]; enzyme inhibitor [PMID 23301498]; hydroquinone O-beta-D-glucopyranoside [PMID 17103032]; indometacin [PMID 28628672]; ivermectin [PMID 32959892]; methapyrilene [PMID 30157460]; methylmercury chloride [PMID 28001369].
CYRIB is affected by nickel atom [PMID 24768652, 25583101]; potassium chromate [PMID 22079256]; valproic acid [PMID 19101580, 29154799].
CYRIB is in a complex with RORA.